# SNARE complex (Snap29, Stx6)
Organism: Rattus norvegicus
Source: CORUM 5.0

Subunits:
1. Snap29
2. Stx6